MNXR130733: HIV-1 retropepsin

Reaction: Lys-Ile-Val-Lys-Cys-Phe (MNXM162852) + Lys-Cys-Gly-Lys (MNXM168245) = Lys-Ile-Val-Lys-Cys-Phe-Lys-Cys-Gly-Lys (MNXM168252) + H2O (WATER)
Not balanced or not checked.
EC numbers: 3.4.23.16 (HIV-1 retropepsin)

The same reaction in each source database:
- SABIO-RK 11719: H2O + Lys-Ile-Val-Lys-Cys-Phe-Lys-Cys-Gly-Lys = Lys-Ile-Val-Lys-Cys-Phe + Lys-Cys-Gly-Lys
